Repeat associated Non-AUG (RAN) translation in neurodegeneration
TRANSLATIONAL CONTROL IN AGING AND NEURODEGENERATION. Geena Skariah, et al. Wiley Interdiscip Rev RNA. ;12(4):e1628-e1628. PMC7979572, F2

Repeat containing mRNAs form highly stable structures (hairpins or G-quadruplexes) that cause scanning pre-initiation complexes to pause at in-frame near-AUG codons or access the RNA through internal ribosomal entry. These processes lead to translation from these repeats in multiple reading frames in the absence of an AUG codon. The repeat mRNA and the resulting protein products elicit cellular stress and activate the ISR pathway, leading to phosphorylation of eIF2α. This in turn selectively activates RAN translation while suppressing global protein synthesis, creating a toxic feed-forward loop that can lead to neurodegeneration (; ; ; ).
